MNXR202546: reaction in the MetaNetX namespace

Reaction: H(+) + NH4(+) + NADPH + cyclohexanone = cyclohexylamine + NADP(+) + H2O
Mass and charge balanced.
Compounds:
- H(+) (MNXM1; mnx:PROTON), H, charge 1, SMILES [H+]
- NH4(+) (MNXM729302; chebi:28938), H4N, charge 1, SMILES [H][N+]([H])([H])[H]
- NADPH (MNXM738702; chebi:57783), C21H26N7O17P3, charge -4, SMILES NC(=O)C1=CN([C@@H]2O[C@H](COP(=O)([O-])OP(=O)([O-])OC[C@H]3O[C@@H](N4C=NC5=C4N=CN=C5N)[C@H](OP(=O)([O-])[O-])[C@@H]3O)[C@@H](O)[C@H]2O)C=CC1
- cyclohexanone (MNXM835; chebi:17854), C6H10O, charge 0, SMILES O=C1CCCCC1
- cyclohexylamine (MNXM2010; chebi:42939), C6H14N, charge 1, SMILES [NH3+]C1CCCCC1
- NADP(+) (MNXM5; chebi:58349), C21H25N7O17P3, charge -3, SMILES NC(=O)C1=CC=C[N+]([C@@H]2O[C@H](COP(=O)([O-])OP(=O)([O-])OC[C@H]3O[C@@H](N4C=NC5=C4N=CN=C5N)[C@H](OP(=O)([O-])[O-])[C@@H]3O)[C@@H](O)[C@H]2O)=C1
- H2O (WATER; mnx:WATER), H2O, charge 0, SMILES [H]O[H]

The same reaction in each source database:
- Rhea 76899: cyclohexylamine + NADP(+) + H2O = cyclohexanone + NH4(+) + NADPH + H(+)
